PDGFA: pathway-derived functional interactions
Reactome functional interaction network. Organism: Homo sapiens.

- PDGFA acts on [activation] SPHK2.
- PDGFA acts on [catalysis, inhibition, same complex, shared input] PDGFRA.
- PDGFA acts on [catalysis] HRAS, JAK1, KRAS, NRAS, RASA1, SHC1.
- PDGFA acts on and is acted on by [catalysis, same complex, shared input] PDGFB.
- PDGFA is acted on by [activation] IL1RAP, IL1RL1, IL33, IRAK1, IRAK4, MYD88, TRAF6.
- PDGFA is acted on by [catalysis] FURIN, PTPN12.
- PDGFA is functionally linked, without direction, to [same complex, shared input] BCAR1, COL4A1, COL4A2, COL4A3, COL4A4, COL4A5, COL6A1, COL6A2, COL6A3, COL9A1, COL9A2, COL9A3, CRK, CRKL, GRB2, GRB7, HSPG2, NCK1, NCK2, PIK3CA, PIK3CB, PIK3R1, PIK3R2, PLCG1, PTPN11, RAPGEF1, SOS1, SPP1, SRC, STAT1, STAT3, STAT5A, STAT5B, STAT6, THBS1, THBS2, THBS3, THBS4.
- PDGFA is functionally linked, without direction, to [same reaction] ASAH1.
- PDGFA is inhibited by (-) [inhibition, same complex, shared input] PDGFRB.